Organism: Serratia proteamaculans (strain 568)

Sub-pathway: CoA from (R)-pantothenate
Step 1 of 5: Pantothenate kinase, gene coaA (Spro_0269), UniProt A8G8D9, EC 2.7.1.33
  (R)-pantothenate + ATP = (R)-4'-phosphopantothenate + ADP + H(+) [RHEA:16373]
  Location: Cytoplasm
  Evidence for the pathway: by sequence model
Step 4 of 5: Phosphopantetheine adenylyltransferase, gene coaD (Spro_4838), UniProt A8GLE1, EC 2.7.7.3
  (R)-4'-phosphopantetheine + ATP + H(+) = 3'-dephospho-CoA + diphosphate [RHEA:19801]
  Cofactors: Mg(2+)
  Location: Cytoplasm
  Evidence for the pathway: by sequence model

Pathway: coenzyme A biosynthesis (cofactor biosynthesis) in Serratia proteamaculans (strain 568).
